interleukin 17F
KEGG ortholog K05494
Symbol: IL17F, ML1

Pathways:
* Cytokine-cytokine receptor interaction (map04060)
* IL-17 signaling pathway (map04657)
* Th17 cell differentiation (map04659)
* Inflammatory bowel disease (map05321)

Diseases:
* Chronic mucocutaneous candidiasis (H01109)

Functional classification:
* KEGG Orthology (KO) > Brite Hierarchies > Protein families: signaling and cellular processes > Cytokines and neuropeptides
* Cytokines and neuropeptides > Cytokines > Interleukins

Genes in model organisms:
* Homo sapiens (human): IL17F
* Mus musculus (house mouse): Il17f
* Rattus norvegicus (rat): Il17f
* Danio rerio (zebrafish): il17a/f1, il17a/f3

References:
* Dominguez-Villar M and Hafler DA. Immunology. An innate role for IL-17. Science 332:47-8 (2011) doi:10.1126/science.1205311
* Starnes T et al. Cutting edge: IL-17F, a novel cytokine selectively expressed in activated T cells and monocytes, regulates angiogenesis and endothelial cell cytokine production. J Immunol 167:4137-40 (2001) doi:10.4049/jimmunol.167.8.4137
